SPRN: pathway-derived functional interactions
Reactome functional interaction network. Organism: Homo sapiens.

SPRN is acted on by [catalysis] GPLD1.